Glycine, serine and threonine metabolism in Saccharomyces cerevisiae S288C
Subsystem of Dikicioglu2018 - Genome-scale metabolic model of Saccharomyces cerevisiae including comprehensive iron metabolism network (BioModels MODEL1709260000), a genome-scale metabolic model of Saccharomyces cerevisiae S288C. It holds 19 reactions and 19 genes.
The model assigns no subsystems; reactions are grouped by the KEGG pathway of their KEGG reaction, so a group may be only a fragment of its pathway.

1. aspartate kinase
   ATP + L-aspartate => 4-phospho-L-aspartate + ADP  (cytoplasm)
   Genes: HOM3
   Evidence: PMID 9315655
   KEGG R00480

2. aspartate-semialdehyde dehydrogenase
   4-phospho-L-aspartate + H+ + NADPH => L-aspartate 4-semialdehyde + NADP(+) + phosphate  (cytoplasm)
   Genes: HOM2
   Evidence: PMID 2570346
   KEGG R02291

3. homoserine dehydrogenase (NADH)
   H+ + L-aspartate 4-semialdehyde + NADH => L-homoserine + NAD  (cytoplasm)
   Genes: HOM6
   Evidence: PMID 8500624, 11341914
   KEGG R01775

4. homoserine kinase
   ATP + L-homoserine => ADP + H+ + O-phospho-L-homoserine  (cytoplasm)
   Genes: THR1
   Evidence: PMID 8973190
   KEGG R01771

5. threonine synthase
   H2O + O-phospho-L-homoserine => L-threonine + phosphate  (cytoplasm)
   Genes: THR4
   Evidence: PMID 8082795
   KEGG R01466

6. threonine aldolase
   L-threonine => acetaldehyde + L-glycine  (cytoplasm)
   Genes: GLY1
   Evidence: PMID 9151955
   KEGG R00751

7. glycine hydroxymethyltransferase
   L-serine + THF <=> 5,10-methylenetetrahydrofolate + H2O + L-glycine  (cytoplasm)
   Genes: SHM2
   Evidence: PMID 8852837
   KEGG R00945

8. homoserine dehydrogenase (NADP)
   H+ + L-aspartate 4-semialdehyde + NADPH => L-homoserine + NADP(+)  (cytoplasm)
   Genes: HOM6
   Evidence: PMID 8500624
   KEGG R01775

9. glycine C-acetyltransferase
   CoA + L-2-amino-3-oxobutanoate => acetyl-CoA + L-glycine  (cytoplasm)
   Evidence: PMID 3086094
   KEGG R00371

10. glycine hydroxymethyltransferase
   L-serine + THF <=> 5,10-methylenetetrahydrofolate + H2O + L-glycine  (mitochondrion)
   Genes: SHM1
   Evidence: PMID 22672422, 8852837
   KEGG R00945

11. 5-aminolevulinate synthase
   H+ + L-glycine + succinyl-CoA + 1e-14 pyridoxine => 5-aminolevulinate + CO2 + CoA + 1e-14 pyridoxine  (mitochondrion)
   Genes: HEM1
   KEGG R00830

12. glycine-cleavage complex (lipoylprotein)
   H+ + L-glycine + lipoylprotein => CO2 + S(8)-aminomethyldihydrolipoylprotein  (mitochondrion)
   Genes: GCV3 and GCV1 and LPD1 and GCV2
   KEGG R03425

13. glycine-cleavage complex (lipoylprotein)
   dihydrolipoylprotein + NAD => H+ + lipoylprotein + NADH  (mitochondrion)
   Genes: GCV3 and GCV1 and LPD1 and GCV2
   KEGG R03815

14. L-allo-threonine aldolase
   L-allothreonine => acetaldehyde + L-glycine  (cytoplasm)
   Genes: GLY1
   Evidence: PMID 9151955
   KEGG R06171

15. phosphoglycerate dehydrogenase
   3-phosphoglycerate + NAD => 3-phospho-hydroxypyruvate + H+ + NADH  (cytoplasm)
   Genes: SER3 or SER33
   Evidence: PMID 12525494
   KEGG R01513

16. phosphoserine transaminase
   3-phospho-hydroxypyruvate + L-glutamate => 2-oxoglutarate + 3-phospho-serine  (cytoplasm)
   Genes: SER1
   Evidence: PMID 8017107
   KEGG R04173

17. phosphoserine phosphatase (L-serine)
   3-phospho-serine + H2O => L-serine + phosphate  (cytoplasm)
   Genes: SER2
   Evidence: PMID 1326413
   KEGG R00582

18. cystathionine beta-synthase
   L-homocysteine + L-serine => H2O + L-cystathionine  (cytoplasm)
   Genes: CYS4
   Evidence: PMID 10766767
   KEGG R01290

19. phosphoglycerate mutase
   3-phosphoglycerate <=> 2-phospho-D-glyceric acid  (cytoplasm)
   Genes: GPM1
   Evidence: PMID 3033435
   KEGG R01518

Genes: HEM1, HOM3, HOM2, CYS4, SHM2, SHM1, GCV3, GCV1, LPD1, GCV2, HOM6, THR1, GLY1, SER3, SER33, GPM1, SER2, SER1, THR4